Category: class o2 tetrapod specific odorant odorant odorant family 7
Organism: Homo sapiens
Source: GPCRdb, functional category of intercellular communication
Parent category: receptor

Members (11):
1. OR7A10, OR7A17, OR7A5, OR7C1, OR7C2, OR7D2, OR7D4, OR7E24, OR7G1, OR7G2, OR7G3